# 5alpha-hydroxysteroid dehydratase
EC 4.2.1.62
Class: Lyases > Carbon-oxygen lyases > Hydro-lyases
Systematic name: 5alpha-ergosta-7,22-diene-3beta,5-diol 5,6-hydro-lyase (ergosterol-forming)
Also called: 5alpha-ergosta-7,22-diene-3beta,5-diol 5,6-hydro-lyase

## Reaction
* 5alpha-ergosta-7,22-diene-3beta,5-diol = ergosterol + H2O

## Reactions in KEGG
* 5alpha-Ergosta-7,22-diene-3beta,5-diol <=> Ergosterol + H2O (R03675)

## Substrates
* 5alpha-ergosta-7,22-diene-3beta,5-diol

## Products
* ergosterol; H2O

## History
* EC 4.2.1.62 created 1972

## References
* Topham RW and Gaylor JL. Isolation and purification of a 5 alpha-hydroxysterol dehydrase of yeast. J Biol Chem 245:2319-27 (1970) PMID:5442273
